3-O-[N-acetyl-beta-D-glucosaminyl-(1->3)-N-acetyl-alpha-D-galactosaminyl]-L-seryl-[protein] (cpd42175) in ModelSEED biochemistry

Formed in:
- UDP-N-acetylglucosamine + 3-O-[N-acetyl-alpha-D-galactosaminyl]-L-seryl-[protein] <=> UDP + H+ + 3-O-[N-acetyl-beta-D-glucosaminyl-(1->3)-N-acetyl-alpha-D-galactosaminyl]-L-seryl-[protein] (rxn52365)
Consumed in:
- UDP-N-acetylglucosamine + 3-O-[N-acetyl-beta-D-glucosaminyl-(1->3)-N-acetyl-alpha-D-galactosaminyl]-L-seryl-[protein] <=> UDP + H+ + 3-O-[N-acetyl-beta-D-glucosaminyl-(1->3)-[N-acetyl-beta-D-glucosaminyl-(1->6)]-N-acetyl-alpha-D-galactosaminyl]-L-seryl-[protein] (rxn54043)